Organism: Homo sapiens

Regulation collected from pathway and interaction resources:
1. CHEK1 (Serine/threonine-protein kinase Chk1) acts on [this gene product] [PhosphoSite, SIGNOR, iPTMnet; PMID 21699177]
2. GRK5 (G protein-coupled receptor kinase 5) inhibits [this gene product] [HPRD, PhosphoPoint, PhosphoSite, SIGNOR, iPTMnet; PMID 10852916]
3. PLK1 (Serine/threonine-protein kinase PLK1) inhibits [this gene product] [HPRD, PhosphoSite, SIGNOR, iPTMnet; PMID 19889641]
4. PLK2 (Serine/threonine-protein kinase PLK2) inhibits [this gene product] [HPRD, PhosphoSite, SIGNOR, iPTMnet; PMID 19889641]
5. PLK3 (Serine/threonine-protein kinase PLK3) inhibits [this gene product] [HPRD, PhosphoSite, SIGNOR, iPTMnet; PMID 19889641]
6. Signalling regulators without a cited paper, each acts on [this gene product]: GRK2 [dbPTM]
7. MTF1 (Metal regulatory transcription factor 1) induces transcription of [this gene product] [ExTRI, TRRUST, DoRothEA confidence D; PMID 21386983]
8. Phosphorylation at Ser118 by PLK3 [HPRD, PhosphoSite, SIGNOR; PMID 19889641]; PLK2 [HPRD, PhosphoSite, SIGNOR; PMID 19889641]; GRK5 [HPRD, KEA, PhosphoSite, SIGNOR; PMID 10852916]; PLK1 [HPRD, PhosphoSite, SIGNOR; PMID 19889641]; GRK2 [dbPTM]
9. Phosphorylation at Tyr127 by CHEK1 [PhosphoSite, SIGNOR; PMID 21699177]
10. Binding partners, no direction known: CENPT [HPRD, SPIKE; PMID 16169070]; MORN4 [HuRI, IntAct; PMID 32296183, 32814053]

Intercellular roles and location: intracellular

Target: SNCB
Identifier: Q16143
Protein name: Beta-synuclein